Organism: Aspergillus sp. (strain MF297-2)

Member: Notoamide E oxidase notB, gene notB, UniProt E1ACP7, EC 1.14.12.-
  notoamide E + NADPH + O2 + H(+) => notoamide C + NADP(+) + H2O [RHEA:62348] PMID:22188465
  notoamide E + NADPH + O2 + H(+) => notoamide D + NADP(+) + H2O [RHEA:62352] PMID:22188465
  Cofactors: FAD
  Location: Membrane; Single-pass membrane protein
  Evidence for the pathway: experimental (PMID:22188465)
Member: 6-Hydroxy-7-prenyldeoxybrevianamide E synthase notC, gene notC, UniProt E0Y3X0, EC 2.5.1.-
  6-hydroxydeoxybrevianamide E + dimethylallyl diphosphate => notoamide S + diphosphate [RHEA:62344] PMID:20722388
  Regulation: Addition of 5 mM Mg(2+), Ca(2+) or Mn(2+) slightly enhances catalysis (about 100-120%) (PubMed:20722388). Significant reduction of enzyme activity (2%-35%) is observed with Cu(2+), Zn(2+), Fe(2+), or Sn(2+) (5 mM) (PubMed:20722388).
  Evidence for the pathway: experimental (PMID:20722388)
Member: FAD-linked oxidoreductase notD, gene notD, UniProt E1ACP9, EC 1.-.-.-
  Cofactors: FAD
  Function: FAD-linked oxidoreductase; part of the gene cluster that mediates the biosynthesis of notoamide, a fungal indole alkaloid that belongs to a family of natural products containing a characteristic bicyclo[2.2.2]diazaoctane core (PubMed:20722388). The first step of notoamide biosynthesis involves coupling of L-proline and L-tryptophan by the bimodular NRPS notE, to produce cyclo-L-tryptophan-L-proline called brevianamide F (PubMed:20722388). The reverse prenyltransferase notF then acts as a deoxybrevianamide E synthase and converts brevianamide F to deoxybrevianamide E via reverse prenylation at C-2 of the indole ring leading to the bicyclo[2.2.2]diazaoctane core (PubMed:20722388). Deoxybrevianamide E is further hydroxylated at C-6 of the indole ring, likely catalyzed by the cytochrome P450 monooxygenase notG, to yield 6-hydroxy-deoxybrevianamide E (Probable). 6-hydroxy-deoxybrevianamide E is a specific substrate of the prenyltransferase notC for normal prenylation at C-7 to produce 6-hydroxy-7-prenyl-deoxybrevianamide, also called notoamide S (PubMed:20722388). As the proposed pivotal branching point in notoamide biosynthesis, notoamide S can be diverted to notoamide E through an oxidative pyran ring closure putatively catalyzed by either notH cytochrome P450 monooxygenase or the notD FAD-linked oxidoreductase (Probable). This step would be followed by an indole 2,3-epoxidation-initiated pinacol-like rearrangement catalyzed by the notB FAD-dependent monooxygenase leading to the formation of notoamide C and notoamide D (PubMed:22188465). On the other hand notoamide S is converted to notoamide T by notH (or notD), a bifunctional oxidase that also functions as the intramolecular Diels-Alderase responsible for generation of (+)-notoamide T (Probable). To generate antipodal (-)-notoaminide T, notH' (or notD') in Aspergillus versicolor is expected to catalyze a Diels-Alder reaction leading to the opposite stereochemistry (Probable). The remaining oxidoreductase notD (or notH) likely catalyzes the oxidative pyran ring formation to yield (+)-stephacidin A (Probable). The FAD-dependent monooxygenase notI is highly similar to notB and is predicted to catalyze a similar conversion from (+)-stephacidin A to (-)-notoamide B via the 2,3-epoxidation of (+)-stephacidin A followed by a pinacol-type rearrangement (Probable). Finally, it remains unclear which enzyme could be responsible for the final hydroxylation steps leading to notoamide A and sclerotiamide (Probable).
  Evidence for the pathway: curator inference (PMID:23213353)
Member: Nonribisomal peptide synthetase notE, gene notE, UniProt E1ACQ0, EC 6.3.1.-
  L-proline + L-tryptophan + 2 ATP => brevianamide F + 2 AMP + 2 diphosphate + 2 H(+) [RHEA:35935] PMID:20722388
  Evidence for the pathway: curator inference (PMID:20722388)
Member: Deoxybrevianamide E synthase notF, gene notF, UniProt E0Y3X1, EC 2.5.1.109
  brevianamide F + dimethylallyl diphosphate => deoxybrevianamide E + diphosphate [RHEA:35943] PMID:20722388
  Regulation: Addition of 5 mM Mg(2+), Ca(2+) or Mn(2+) slightly enhances catalysis (about 100-120%) (PubMed:20722388). Significant reduction of enzyme activity (2%-35%) is observed with Cu(2+), Zn(2+), Fe(2+), or Sn(2+) (5 mM) (PubMed:20722388).
  Function: Deoxybrevianamide E synthase; part of the gene cluster that mediates the biosynthesis of notoamide, a fungal indole alkaloid that belongs to a family of natural products containing a characteristic bicyclo[2.2.2]diazaoctane core (PubMed:20722388). The first step of notoamide biosynthesis involves coupling of L-proline and L-tryptophan by the bimodular NRPS notE, to produce cyclo-L-tryptophan-L-proline called brevianamide F (PubMed:20722388). The reverse prenyltransferase notF then acts as a deoxybrevianamide E synthase and converts brevianamide F to deoxybrevianamide E via reverse prenylation at C-2 of the indole ring leading to the bicyclo[2.2.2]diazaoctane core (PubMed:20722388). Deoxybrevianamide E is further hydroxylated at C-6 of the indole ring, likely catalyzed by the cytochrome P450 monooxygenase notG, to yield 6-hydroxy-deoxybrevianamide E (Probable). 6-hydroxy-deoxybrevianamide E is a specific substrate of the prenyltransferase notC for normal prenylation at C-7 to produce 6-hydroxy-7-prenyl-deoxybrevianamide, also called notoamide S (PubMed:20722388). As the proposed pivotal branching point in notoamide biosynthesis, notoamide S can be diverted to notoamide E through an oxidative pyran ring closure putatively catalyzed by either notH cytochrome P450 monooxygenase or the notD FAD-linked oxidoreductase (Probable). This step would be followed by an indole 2,3-epoxidation-initiated pinacol-like rearrangement catalyzed by the notB FAD-dependent monooxygenase leading to the formation of notoamide C and notoamide D (PubMed:22188465). On the other hand notoamide S is converted to notoamide T by notH (or notD), a bifunctional oxidase that also functions as the intramolecular Diels-Alderase responsible for generation of (+)-notoamide T (Probable). To generate antipodal (-)-notoaminide T, notH' (or notD') in Aspergillus versicolor is expected to catalyze a Diels-Alder reaction leading to the opposite stereochemistry (Probable). The remaining oxidoreductase notD (or notH) likely catalyzes the oxidative pyran ring formation to yield (+)-stephacidin A (Probable). The FAD-dependent monooxygenase notI is highly similar to notB and is predicted to catalyze a similar conversion from (+)-stephacidin A to (-)-notoamide B via the 2,3-epoxidation of (+)-stephacidin A followed by a pinacol-type rearrangement (Probable). Finally, it remains unclear which enzyme could be responsible for the final hydroxylation steps leading to notoamide A and sclerotiamide (Probable).
  Evidence for the pathway: experimental (PMID:20722388)
Member: Cytochrome P450 monooxygenase notG, gene notG, UniProt E1ACQ2, EC 1.-.-.-
  Cofactors: heme
  Location: Membrane; Multi-pass membrane protein
  Function: Cytochrome P450 monooxygenase; part of the gene cluster that mediates the biosynthesis of notoamide, a fungal indole alkaloid that belongs to a family of natural products containing a characteristic bicyclo[2.2.2]diazaoctane core (PubMed:20722388). The first step of notoamide biosynthesis involves coupling of L-proline and L-tryptophan by the bimodular NRPS notE, to produce cyclo-L-tryptophan-L-proline called brevianamide F (PubMed:20722388). The reverse prenyltransferase notF then acts as a deoxybrevianamide E synthase and converts brevianamide F to deoxybrevianamide E via reverse prenylation at C-2 of the indole ring leading to the bicyclo[2.2.2]diazaoctane core (PubMed:20722388). Deoxybrevianamide E is further hydroxylated at C-6 of the indole ring, likely catalyzed by the cytochrome P450 monooxygenase notG, to yield 6-hydroxy-deoxybrevianamide E (Probable). 6-hydroxy-deoxybrevianamide E is a specific substrate of the prenyltransferase notC for normal prenylation at C-7 to produce 6-hydroxy-7-prenyl-deoxybrevianamide, also called notoamide S (PubMed:20722388). As the proposed pivotal branching point in notoamide biosynthesis, notoamide S can be diverted to notoamide E through an oxidative pyran ring closure putatively catalyzed by either notH cytochrome P450 monooxygenase or the notD FAD-linked oxidoreductase (Probable). This step would be followed by an indole 2,3-epoxidation-initiated pinacol-like rearrangement catalyzed by the notB FAD-dependent monooxygenase leading to the formation of notoamide C and notoamide D (PubMed:22188465). On the other hand notoamide S is converted to notoamide T by notH (or notD), a bifunctional oxidase that also functions as the intramolecular Diels-Alderase responsible for generation of (+)-notoamide T (Probable). To generate antipodal (-)-notoaminide T, notH' (or notD') in Aspergillus versicolor is expected to catalyze a Diels-Alder reaction leading to the opposite stereochemistry (Probable). The remaining oxidoreductase notD (or notH) likely catalyzes the oxidative pyran ring formation to yield (+)-stephacidin A (Probable). The FAD-dependent monooxygenase notI is highly similar to notB and is predicted to catalyze a similar conversion from (+)-stephacidin A to (-)-notoamide B via the 2,3-epoxidation of (+)-stephacidin A followed by a pinacol-type rearrangement (Probable). Finally, it remains unclear which enzyme could be responsible for the final hydroxylation steps leading to notoamide A and sclerotiamide (Probable).
  Evidence for the pathway: curator inference (PMID:23213353)
Member: Cytochrome P450 monooxygenase notH, gene notH, UniProt E1ACQ3, EC 1.-.-.-
  Cofactors: heme
  Location: Membrane; Single-pass membrane protein
  Function: Cytochrome P450 monooxygenase; part of the gene cluster that mediates the biosynthesis of notoamide, a fungal indole alkaloid that belongs to a family of natural products containing a characteristic bicyclo[2.2.2]diazaoctane core (PubMed:20722388). The first step of notoamide biosynthesis involves coupling of L-proline and L-tryptophan by the bimodular NRPS notE, to produce cyclo-L-tryptophan-L-proline called brevianamide F (PubMed:20722388). The reverse prenyltransferase notF then acts as a deoxybrevianamide E synthase and converts brevianamide F to deoxybrevianamide E via reverse prenylation at C-2 of the indole ring leading to the bicyclo[2.2.2]diazaoctane core (PubMed:20722388). Deoxybrevianamide E is further hydroxylated at C-6 of the indole ring, likely catalyzed by the cytochrome P450 monooxygenase notG, to yield 6-hydroxy-deoxybrevianamide E (Probable). 6-hydroxy-deoxybrevianamide E is a specific substrate of the prenyltransferase notC for normal prenylation at C-7 to produce 6-hydroxy-7-prenyl-deoxybrevianamide, also called notoamide S (PubMed:20722388). As the proposed pivotal branching point in notoamide biosynthesis, notoamide S can be diverted to notoamide E through an oxidative pyran ring closure putatively catalyzed by either notH cytochrome P450 monooxygenase or the notD FAD-linked oxidoreductase (Probable). This step would be followed by an indole 2,3-epoxidation-initiated pinacol-like rearrangement catalyzed by the notB FAD-dependent monooxygenase leading to the formation of notoamide C and notoamide D (PubMed:22188465). On the other hand notoamide S is converted to notoamide T by notH (or notD), a bifunctional oxidase that also functions as the intramolecular Diels-Alderase responsible for generation of (+)-notoamide T (Probable). To generate antipodal (-)-notoaminide T, notH' (or notD') in Aspergillus versicolor is expected to catalyze a Diels-Alder reaction leading to the opposite stereochemistry (Probable). The remaining oxidoreductase notD (or notH) likely catalyzes the oxidative pyran ring formation to yield (+)-stephacidin A (Probable). The FAD-dependent monooxygenase notI is highly similar to notB and is predicted to catalyze a similar conversion from (+)-stephacidin A to (-)-notoamide B via the 2,3-epoxidation of (+)-stephacidin A followed by a pinacol-type rearrangement (Probable). Finally, it remains unclear which enzyme could be responsible for the final hydroxylation steps leading to notoamide A and sclerotiamide (Probable).
  Evidence for the pathway: curator inference (PMID:23213353)
Member: FAD-dependent monooxygenase notI, gene notI, UniProt E1ACQ4, EC 1.-.-.-
  Cofactors: FAD
  Function: FAD-dependent monooxygenase; part of the gene cluster that mediates the biosynthesis of notoamide, a fungal indole alkaloid that belongs to a family of natural products containing a characteristic bicyclo[2.2.2]diazaoctane core (PubMed:20722388). The first step of notoamide biosynthesis involves coupling of L-proline and L-tryptophan by the bimodular NRPS notE, to produce cyclo-L-tryptophan-L-proline called brevianamide F (PubMed:20722388). The reverse prenyltransferase notF then acts as a deoxybrevianamide E synthase and converts brevianamide F to deoxybrevianamide E via reverse prenylation at C-2 of the indole ring leading to the bicyclo[2.2.2]diazaoctane core (PubMed:20722388). Deoxybrevianamide E is further hydroxylated at C-6 of the indole ring, likely catalyzed by the cytochrome P450 monooxygenase notG, to yield 6-hydroxy-deoxybrevianamide E (Probable). 6-hydroxy-deoxybrevianamide E is a specific substrate of the prenyltransferase notC for normal prenylation at C-7 to produce 6-hydroxy-7-prenyl-deoxybrevianamide, also called notoamide S (PubMed:20722388). As the proposed pivotal branching point in notoamide biosynthesis, notoamide S can be diverted to notoamide E through an oxidative pyran ring closure putatively catalyzed by either notH cytochrome P450 monooxygenase or the notD FAD-linked oxidoreductase (Probable). This step would be followed by an indole 2,3-epoxidation-initiated pinacol-like rearrangement catalyzed by the notB FAD-dependent monooxygenase leading to the formation of notoamide C and notoamide D (PubMed:22188465). On the other hand notoamide S is converted to notoamide T by notH (or notD), a bifunctional oxidase that also functions as the intramolecular Diels-Alderase responsible for generation of (+)-notoamide T (Probable). To generate antipodal (-)-notoaminide T, notH' (or notD') in Aspergillus versicolor is expected to catalyze a Diels-Alder reaction leading to the opposite stereochemistry (Probable). The remaining oxidoreductase notD (or notH) likely catalyzes the oxidative pyran ring formation to yield (+)-stephacidin A (Probable). The FAD-dependent monooxygenase notI is highly similar to notB and is predicted to catalyze a similar conversion from (+)-stephacidin A to (-)-notoamide B via the 2,3-epoxidation of (+)-stephacidin A followed by a pinacol-type rearrangement (Probable). Finally, it remains unclear which enzyme could be responsible for the final hydroxylation steps leading to notoamide A and sclerotiamide (Probable).
  Evidence for the pathway: curator inference (PMID:23213353)

Pathway: Alkaloid biosynthesis in Aspergillus sp. (strain MF297-2).
